Organism: Escherichia fergusonii (strain ATCC 35469 / DSM 13698 / CCUG 18766 / IAM 14443 / JCM 21226 / LMG 7866 / NBRC 102419 / NCTC 12128 / CDC 0568-73)

Sub-pathway: protein N(6)-(lipoyl)lysine from lipoate
Step 1 of 2: Lipoate-protein ligase A, gene lplA (EFER_4483), UniProt B7LNS6, EC 6.3.1.20
  L-lysyl-[lipoyl-carrier protein] + (R)-lipoate + ATP = N(6)-[(R)-lipoyl]-L-lysyl-[lipoyl-carrier protein] + AMP + diphosphate + H(+) [RHEA:49288]
  Location: Cytoplasm
  Function: Catalyzes both the ATP-dependent activation of exogenously supplied lipoate to lipoyl-AMP and the transfer of the activated lipoyl onto the lipoyl domains of lipoate-dependent enzymes.
  Evidence for the pathway: by sequence model
Step 2 of 2: Lipoate-protein ligase A, gene lplA (EFER_4483), UniProt B7LNS6, EC 6.3.1.20
  L-lysyl-[lipoyl-carrier protein] + (R)-lipoate + ATP = N(6)-[(R)-lipoyl]-L-lysyl-[lipoyl-carrier protein] + AMP + diphosphate + H(+) [RHEA:49288]
  Location: Cytoplasm
  Evidence for the pathway: by sequence model

Pathway: protein lipoylation via exogenous pathway (protein modification) in Escherichia fergusonii (strain ATCC 35469 / DSM 13698 / CCUG 18766 / IAM 14443 / JCM 21226 / LMG 7866 / NBRC 102419 / NCTC 12128 / CDC 0568-73).
